# microRNA 376
KEGG ortholog K17170
Symbol: MIR376

## Functional classification
- KEGG Orthology (KO) > Brite Hierarchies > Protein families: signaling and cellular processes > Exosome
- KEGG Orthology (KO) > Brite Hierarchies > RNA family > Non-coding RNAs
- Exosome > Exosomal RNA > Exosomal RNA of hepatic cancer cells
- Non-coding RNAs > Small non-coding RNA > Micro RNA

## Genes in model organisms
- Homo sapiens (human): MIR376C, MIR376A1, MIR376B, MIR376A2
- Mus musculus (house mouse): Mir376a, Mir376c, Mir376b
- Rattus norvegicus (rat): Mir376c, Mir376b, Mir376a

## References
- Choudhury Y et al. Attenuated adenosine-to-inosine editing of microRNA-376a* promotes invasiveness of glioblastoma cells. J Clin Invest 122:4059-76 (2012) PMID:23093778
- Liu R et al. Differential microRNA expression in peripheral blood mononuclear cells from Graves' disease patients. J Clin Endocrinol Metab 97:E968-72 (2012) PMID:22456620
